Category: Müller cells
Organism: Homo sapiens
Source: PanglaoDB, cell type

Members (53):
ANXA4, APOE, AQP4, ATG4B, CA2, CD44, CLU, CNR2, COL11A1, COL1A1, COL2A1, COL3A1, COL4A2, COL5A1, COL6A1, COL9A1, CRB1, CROT, CRYM, DAPL1, DBI, DKK3, GLUL, GNAI2, GPR37, GSTM5, GSTT1, HES1, IL33, IL6, ITM2B, KCNJ10, KCNJ2, KIT, PRDX6, Q8K442, Q9WVT6, RDH10, RLBP1, S100A16, SFTPA1, SLC1A3, SLC38A3, SLC38A5, SLC6A1, SLITRK2, SOX2, SPC25, SYNPR, TLR2
VEGFA, VSX2, ZBED4